β-alanine biosynthesis II

Organism: Arabidopsis thaliana
Source: AraCyc PMN 17

Reactions in order:
1. coenzyme A + propanoate + ATP => propanoyl-CoA + pyrophosphate + AMP (EC 6.2.1.17; PROPIONATE--COA-LIGASE-RXN)
   enzyme: propionate--CoA ligase, encoded by AT1G21540, AT1G21530, AT5G23050, AT3G16170, AT5G16340, AT1G75960, AT5G16370, AT1G55320, AT1G77240
2. propanoyl-CoA + an oxidized electron-transfer flavoprotein + H+ => acryloyl-CoA + a reduced electron-transfer flavoprotein (EC 1.3.8.1; PROPCOASYN-RXN)
   no enzyme is linked to this step in the database
3. acryloyl-CoA + H2O <=> 3-hydroxypropanoyl-CoA (EC 4.2.1.116; RXN-6383)
   no enzyme is linked to this step in the database
4. 3-hydroxypropanoyl-CoA + H2O => H+ + 3-hydroxypropanoate + coenzyme A (EC 3.1.2.4; RXN-6384)
   no enzyme is linked to this step in the database
5. 3-hydroxypropanoate + NAD+ <=> 3-oxopropanoate + NADH + H+ (EC 1.1.1.59; 3-HYDROXYPROPIONATE-DEHYDROGENASE-RXN)
   no enzyme is linked to this step in the database
6. 3-oxopropanoate + L-alanine <=> β-alanine + pyruvate (EC 2.6.1.18; 2.6.1.18-RXN)
   enzyme: β-alanine aminotransferase, encoded by AT3G08860; evidence: PMID 19413687. Note: The activity of this enzyme has not been demonstrated in vivo or in vitro but based on the protein sequence and the co-expression of transcripts of AT3G08860 with transcripts for other genes encoding other enzymes known to be involved in uracil degradation I (reductive), this protein is hypothesized to act as a β-alanine aminotransferase [PMID 19413687].

Genes (14): AT1G21540, AT1G21530, AAE17, AAE13, AT5G16340, AT1G75960, AAE5, AAE18, AAE2, PYD4, AAE1, AAE11, AAE7, AT3G06460

Identifier: PWY-3941
Pathway class: β Alanine Biosynthesis
Part of: superpathway of coenzyme A biosynthesis II (plants)

Summary:
Supporting evidence for this pathway in Arabidopsis thaliana col: This pathway is on the list of Common Viridiplantae Pathways (CVP) generated for the COMET project, which includes pathways that are thought to be present in all or most Viridiplantae species including algae. All UPP pathways are automatically imported into databases regardless of Pathologic predictions. Summary from MetaCyc: General Background The existence of a biosynthetic pathway from propanoate leading to the formation of β-alanine has been shown to exist in bacteria and plants [PMID 13905315]. In several plants, the synthesis of β-alanine from propanoate has been shown by radiotracer ([14C]-propionate) experiments [PMID 13905315]. The exact intermediate steps of the biosynthesis are uncertain and almost no enzyme information is available for this pathway at the time of this review.
